Fatty acid biosynthesis in Homo sapiens
Subsystem of Human-GEM, a genome-scale metabolic model of Homo sapiens. It holds 75 reactions and 31 genes.

1. palmitoyl-CoA hydrolase (MAR00709), EC 3.1.2.2, 3.1.2.22
   H2O + palmitoyl-CoA → CoA + H+ + palmitate  (peroxisome)
   Genes: ACOT7 or ACOT2 or PPT1 or BAAT or ACOT4 or ACOT1 or PPT2 or EGFL8
   Evidence: PMID 10092594, 6151837
   Rhea 16645; KEGG R01274; MetaNetX MNXR190986

2. dodecanoyl-[acyl-carrier-protein] hydrolase (MAR02172), EC 3.1.2.14, 3.1.2.21
   dodecanoyl-[ACP] + H2O → [ACP] + H+ + lauric acid  (cytosol)
   Genes: OLAH or FASN
   KEGG R04014

3. acetyl-CoA:[acyl-carrier-protein] S-acetyltransferase (MAR02150), EC 2.3.1.85
   [ACP] + acetyl-CoA → acetyl-[ACP] + CoA  (cytosol)
   Genes: FASN
   Evidence: PMID 11750882, 4452359, 6137188, 7567999, 7834997, 8962082
   KEGG R01624; MetaNetX MNXR152849

4. Malonyl-CoA:[acyl-carrier-protein] S-malonyltransferase (MAR02151), EC 2.3.1.85, 2.3.1.39
   [ACP] + malonyl-CoA → CoA + malonyl-[ACP]  (cytosol)
   Genes: MCAT or FASN
   Evidence: PMID 11750882, 12882974, 4452359, 6137188, 7567999, 7834997, 8962082
   KEGG R01626; MetaNetX MNXR145557

5. 3-Oxoacyl-Acp Synthase, Mitochondrial Polyunsaturated Fatty Acid Biosynthesis (MAR02322), EC 2.3.1.85
   H+ + hexadecanoyl-[ACP] + malonyl-[ACP] → [ACP] + CO2 + 3-Oxostearoyl-ACP  (cytosol)
   Genes: OXSM
   Evidence: PMID 11750882, 4452359, 6137188, 7567999, 7834997, 8962082

6. Fatty Acid Synthase Polyunsaturated Fatty Acid Biosynthesis (MAR02323), EC 2.3.1.85
   H+ + NADPH + 3-Oxostearoyl-ACP → NADP+ + 3-Hydroxystearoyl-ACP  (cytosol)
   Genes: FASN
   Evidence: PMID 11750882, 4452359, 6137188, 7567999, 7834997, 8962082

7. Fatty Acid Synthase Polyunsaturated Fatty Acid Biosynthesis (MAR02325), EC 2.3.1.85
   3-Hydroxystearoyl-ACP → H2O + (2E)-Octadecenoyl-ACP  (cytosol)
   Genes: FASN
   Evidence: PMID 7567999

8. Fatty Acid Synthase Polyunsaturated Fatty Acid Biosynthesis (MAR02327), EC 2.3.1.85
   H+ + NADPH + (2E)-Octadecenoyl-ACP → NADP+ + Stearoyl-ACP  (cytosol)
   Genes: FASN
   Evidence: PMID 7567999

9. Oleoyl-Acp Hydrolase (MAR02329), EC 2.3.1.85
   H2O + Stearoyl-ACP → [ACP] + H+ + stearate  (cytosol)
   Genes: OLAH
   Evidence: PMID 7567999

10. tetradecanoyl-[acyl-carrier protein] hydrolase (MAR02177), EC 3.1.2.14, 2.3.1.85
   H2O + tetradecanoyl-[ACP] → [ACP] + H+ + myristic acid  (cytosol)
   Genes: OLAH or FASN
   KEGG R08159; MetaNetX MNXR150158

11. hexadecanoyl-[acyl-carrier protein] hydrolase (MAR02182), EC 3.1.2.14, 2.3.1.85
   H2O + hexadecanoyl-[ACP] → [ACP] + H+ + palmitate  (cytosol)
   Genes: OLAH or FASN
   Evidence: PMID 7567999
   KEGG R01706; MetaNetX MNXR147399, MNXR99097

12. Fas180 (MAR11305), EC 2.7.1.91
   3 H+ + malonyl-CoA + 2 NADPH + palmitate → CO2 + CoA + H2O + 2 NADP+ + stearate  (cytosol)
   Evidence: PMID 22041191
   MetaNetX MNXR191061

13. oleoyl-[acyl-carrier-protein] hydrolase (tridecanoyl-[ACP]) (MAR02248), EC 3.1.2.14, 2.3.1.85
   H2O + tridecanoyl-[ACP] → [ACP] + H+ + tridecylic acid  (cytosol)
   Genes: OLAH or FASN

14. oleoyl-[acyl-carrier-protein] hydrolase (pentadecanoyl-[ACP]) (MAR02253), EC 3.1.2.14, 2.3.1.85
   H2O + pentadecanoyl-[ACP] → [ACP] + H+ + pentadecylic acid  (cytosol)
   Genes: OLAH or FASN

15. oleoyl-[acyl-carrier-protein] hydrolase (heptadecanoyl-[ACP]) (MAR02258), EC 3.1.2.14, 2.3.1.85
   H2O + heptadecanoyl-[ACP] → [ACP] + H+ + margaric acid  (cytosol)
   Genes: OLAH or FASN

16. fatty acyl-CoA desaturase (N-C18:2CoA -> N-C18:3CoA) (MAR00145), EC 1.14.19.1
   H+ + linolenoyl-CoA + NADH + O2 → (6Z,9Z,12Z,15Z)-octadecatetraenoyl-CoA + 2 H2O + NAD+  (cytosol)
   Genes: FADS2
   MetaNetX MNXR97241

17. fatty-acyl-CoA elongation (N-C20:4CoA) (MAR00745), EC 2.3.1.86
   (6Z,9Z,12Z,15Z)-octadecatetraenoyl-CoA + 5 H+ + malonyl-CoA + 4 NADPH + O2 → (8Z,11Z,14Z,17Z)-eicosatetraenoyl-CoA + CO2 + CoA + 3 H2O + 4 NADP+  (cytosol)
   Genes: ELOVL5 or ELOVL4 or ELOVL6 or ELOVL2
   Evidence: PMID 11138005, 15189125
   MetaNetX MNXR99220

18. fatty acyl-CoA desaturase (N-C20:4CoA -> N-C20:5CoA) (MAR00186), EC 1.14.19.1
   (8Z,11Z,14Z,17Z)-eicosatetraenoyl-CoA + H+ + NADH + O2 → (5Z,8Z,11Z,14Z,17Z)-eicosapentaenoyl-CoA + 2 H2O + NAD+  (cytosol)
   Genes: FADS1
   MetaNetX MNXR97251

19. fatty-acyl-CoA elongation (N-C20:5CoA) (MAR00749), EC 2.3.1.86
   (5Z,8Z,11Z,14Z,17Z)-eicosapentaenoyl-CoA + 5 H+ + malonyl-CoA + 4 NADPH + O2 → (7Z,10Z,13Z,16Z,19Z)-docosapentaenoyl-CoA + CO2 + CoA + 3 H2O + 4 NADP+  (cytosol)
   Genes: ELOVL5 or ELOVL4 or ELOVL6 or ELOVL2
   Evidence: PMID 11138005, 15189125
   MetaNetX MNXR99224

20. fatty acyl-CoA desaturase (N-C18:2CoA -> N-C18:3CoA) (MAR00152), EC 1.14.19.3
   H+ + linoleoyl-CoA + NADH + O2 → gamma-linolenoyl-CoA + 2 H2O + NAD+  (cytosol)
   Genes: FADS2
   MetaNetX MNXR190902

21. fatty-acyl-CoA elongation (N-C18:3CoA) (MAR00743), EC 2.3.1.86
   gamma-linolenoyl-CoA + 5 H+ + malonyl-CoA + 4 NADPH + O2 → CO2 + CoA + dihomo-gamma-linolenoyl-CoA + 3 H2O + 4 NADP+  (cytosol)
   Genes: ELOVL5 or ELOVL4 or ELOVL6 or ELOVL2
   Evidence: PMID 11138005, 15189125
   MetaNetX MNXR99218

22. fatty acyl-CoA desaturase (N-C20:3CoA -> N-C20:4CoA) (MAR00181), EC 1.14.19.1
   dihomo-gamma-linolenoyl-CoA + H+ + NADH + O2 → arachidonoyl-CoA + 2 H2O + NAD+  (cytosol)
   Genes: FADS1
   MetaNetX MNXR97250

23. fatty-acyl-CoA elongation (N-C20:4CoA) (MAR00747), EC 2.3.1.86
   arachidonoyl-CoA + 5 H+ + malonyl-CoA + 4 NADPH + O2 → (7Z,10Z,13Z,16Z)-docosatetraenoyl-CoA + CO2 + CoA + 3 H2O + 4 NADP+  (cytosol)
   Genes: ELOVL5 or ELOVL4 or ELOVL6 or ELOVL2
   Evidence: PMID 11138005, 15189125
   MetaNetX MNXR99222

24. fatty acyl-CoA desaturase (N-C22:4CoA -> N-C22:5CoA) (MAR00205), EC 1.14.19.1
   (7Z,10Z,13Z,16Z)-docosatetraenoyl-CoA + H+ + NADH + O2 → (4Z,7Z,10Z,13Z,16Z)-docosapentaenoyl-CoA + 2 H2O + NAD+  (peroxisome)
   MetaNetX MNXR97252

25. fatty acyl-CoA desaturase (N-C22:5CoA -> N-C22:6CoA) (MAR00218), EC 1.14.19.1
   (7Z,10Z,13Z,16Z,19Z)-docosapentaenoyl-CoA + H+ + NADH + O2 → (4Z,7Z,10Z,13Z,16Z,19Z)-docosahexaenoyl-CoA + 2 H2O + NAD+  (peroxisome)
   MetaNetX MNXR97253

26. fatty acyl-CoA synthase (N-C8:0CoA), lumped reaction (MAR01036), EC 2.3.1.86
   acetyl-CoA + 9 H+ + 3 malonyl-CoA + 6 NADPH → 3 CO2 + 3 CoA + 3 H2O + 6 NADP+ + octanoyl-CoA  (cytosol)
   Genes: FASN
   Evidence: PMID 11756679, 15507492, 2669958
   MetaNetX MNXR191067

27. fatty acyl-CoA synthase (N-C10:0CoA) (MAR01012), EC 2.3.1.86
   3 H+ + malonyl-CoA + 2 NADPH + octanoyl-CoA → CO2 + CoA + decanoyl-CoA + H2O + 2 NADP+  (cytosol)
   Evidence: PMID 11756679, 15507492, 2669958
   MetaNetX MNXR191047

28. fatty-acyl-CoA synthase (N-C12:0CoA) (MAR01019), EC 2.3.1.86
   decanoyl-CoA + 3 H+ + malonyl-CoA + 2 NADPH → CO2 + CoA + H2O + lauroyl-CoA + 2 NADP+  (cytosol)
   Evidence: PMID 11756679, 15507492
   MetaNetX MNXR191051

29. fatty-acyl-CoA synthase (N-C14:0CoA) (MAR01024), EC 2.3.1.86
   3 H+ + lauroyl-CoA + malonyl-CoA + 2 NADPH → CO2 + CoA + H2O + myristoyl-CoA + 2 NADP+  (cytosol)
   Evidence: PMID 11756679, 15507492, 2669958
   MetaNetX MNXR191055

30. fatty-acyl-CoA synthase (N-C16:0CoA) (MAR01031), EC 2.3.1.86
   3 H+ + malonyl-CoA + myristoyl-CoA + 2 NADPH → CO2 + CoA + H2O + 2 NADP+ + palmitoyl-CoA  (cytosol)
   Evidence: PMID 11756679, 15507492, 2669958
   MetaNetX MNXR191059

31. palmitoyl-CoA desaturase (N-C16:0CoA -> N-C16:1CoA) (MAR00144), EC 1.14.19.1
   H+ + NADH + O2 + palmitoyl-CoA → 2 H2O + NAD+ + palmitoleoyl-CoA  (cytosol)
   Genes: SCD
   Evidence: PMID 14967823
   MetaNetX MNXR97239

32. very-long-chain 3-oxoacyl-CoA synthase (palmitoleoyl-CoA) (MAR03618), EC 2.3.1.199
   H+ + malonyl-CoA + palmitoleoyl-CoA → CO2 + CoA + 3-oxo-cis-9-octadecenoyl-CoA  (cytosol)
   Genes: ELOVL5 or ELOVL4 or ELOVL6 or ELOVL2
   Evidence: PMID 10970790
   MetaNetX MNXR103846

33. very-long-chain 3-oxoacyl-CoA reductase (3-oxo-cis-9-octadecenoyl-CoA) (MAR03620), EC 1.1.1.330
   H+ + NADPH + 3-oxo-cis-9-octadecenoyl-CoA ⇌ NADP+ + 3(S)-hydroxy-cis-9-octadecenoyl-CoA  (cytosol)
   Evidence: PMID 10970790
   MetaNetX MNXR103847

34. very-long-chain (3R)-3-hydroxyacyl-CoA dehydratase (3(S)-hydroxy-cis-9-octadecenoyl-CoA) (MAR03623), EC 4.2.1.134
   3(S)-hydroxy-cis-9-octadecenoyl-CoA ⇌ H2O + trans,cis-2,9-octadecadienoyl-CoA  (cytosol)
   Evidence: PMID 10970790, 11567032, 2114179
   MetaNetX MNXR103848

35. very-long-chain enoyl-CoA reductase (trans,cis-2,9-octadecadienoyl-CoA) (MAR03745), EC 1.3.1.93
   H+ + NADPH + trans,cis-2,9-octadecadienoyl-CoA → NADP+ + oleoyl-CoA  (cytosol)
   Evidence: PMID 10970790
   MetaNetX MNXR103849

36. fatty acyl-CoA desaturase (N-C18:1CoA -> N-C18:2CoA) (MAR00149), EC 1.14.19.3
   H+ + NADH + O2 + oleoyl-CoA → (6Z,9Z)-octadecadienoyl-CoA + 2 H2O + NAD+  (cytosol)
   Genes: FADS2

37. fatty-acyl-CoA synthase (N-C18:0CoA) (MAR01032), EC 2.3.1.86
   3 H+ + malonyl-CoA + 2 NADPH + palmitoyl-CoA → CO2 + CoA + H2O + 2 NADP+ + stearoyl-CoA  (cytosol)
   Evidence: PMID 11756679, 15507492, 2669958
   MetaNetX MNXR191063

38. stearoyl-CoA desaturase (N-C18:0CoA -> N-C18:1CoA) (MAR00146), EC 1.14.19.1
   H+ + NADH + O2 + stearoyl-CoA → 2 H2O + NAD+ + oleoyl-CoA  (cytosol)
   Genes: SCD
   Evidence: PMID 14967823
   MetaNetX MNXR97243

39. stearoyl-CoA desaturase (N-C18:0CoA -> N-C18:1CoA) (MAR00147), EC 1.14.19.1
   H+ + NADH + O2 + stearoyl-CoA → 2 H2O + NAD+ + 11-octadecenoyl-CoA  (cytosol)
   Genes: SCD
   Evidence: PMID 14967823
   MetaNetX MNXR155733

40. fatty acyl-CoA desaturase (N-C18:1CoA -> N-C18:2CoA) (MAR00150), EC 1.14.19.1
   H+ + NADH + O2 + 11-octadecenoyl-CoA → (6Z,9Z)-octadecadienoyl-CoA + 2 H2O + NAD+  (cytosol)
   Genes: FADS2

41. stearoyl-CoA desaturase (N-C18:0CoA -> N-C18:1CoA) (MAR00148), EC 1.14.19.1
   H+ + NADH + O2 + stearoyl-CoA → (2E)-octadecenoyl-CoA + 2 H2O + NAD+  (cytosol)
   Genes: SCD
   Evidence: PMID 14967823
   MetaNetX MNXR97245

42. fatty acyl-CoA desaturase (N-C18:1CoA -> N-C18:2CoA) (MAR00151), EC 1.14.19.3
   (2E)-octadecenoyl-CoA + H+ + NADH + O2 → (6Z,9Z)-octadecadienoyl-CoA + 2 H2O + NAD+  (cytosol)
   Genes: FADS2

43. Desaturation of Myristic Acid to 9-Tetradecenoic Acid (MAR09938), EC 1.14.19.1
   H+ + myristoyl-CoA + NADH + O2 → 2 H2O + NAD+ + tetradecenoyl-CoA (N-C14:1)  (cytosol)
   Genes: FADS2

44. B-Ketoacyl Synthetase (Palmitate, N-C16:0) (MAR01471), EC 2.3.1.85
   acetyl-CoA + 20 H+ + 7 malonyl-CoA + 14 NADPH → 7 CO2 + 8 CoA + 6 H2O + 14 NADP+ + palmitate  (cytosol)
   Evidence: PMID 11756679, 15507492, 2669958
   MetaNetX MNXR189688

45. palmitoyl-CoA hydrolase (MAR02487), EC 3.1.2.2
   H2O + stearoyl-CoA → CoA + H+ + stearate  (mitochondria)
   Genes: ACOT7 or ACOT2 or THEM5
   Evidence: PMID 10092594, 10578051, 16103133, 16940157, 9153233
   Rhea 30139; KEGG R08174; MetaNetX MNXR190988

46. palmitoyl-CoA hydrolase (MAR02488), EC 3.1.2.2
   H2O + stearoyl-CoA → CoA + H+ + stearate  (peroxisome)
   Genes: ACOT8 or BAAT or ACOT4
   Evidence: PMID 10092594, 10578051, 16103133, 16940157, 9153233
   Rhea 30139; KEGG R08174; MetaNetX MNXR190988

47. very-long-chain 3-oxoacyl-CoA synthase (eicosanoyl-CoA) (MAR02494), EC 2.3.1.199
   eicosanoyl-CoA + H+ + malonyl-CoA → 3-oxodocosanoyl-CoA + CO2 + CoA  (extracellular)
   Genes: LOXL2
   Evidence: PMID 10479480
   Rhea 35328; MetaNetX MNXR188750

48. (2E)-docosenoyl-CoA reduction (MAR02496), EC 1.3.1.93
   (2E)-docosenoyl-CoA + H+ + NADPH → docosanoyl-CoA + NADP+  (nucleus)
   Evidence: PMID 10479480
   Rhea 39194

49. very-long-chain 3-oxoacyl-CoA synthase (docosanoyl-CoA) (MAR02498), EC 2.3.1.199
   docosanoyl-CoA + H+ + malonyl-CoA → 3-oxotetracosanoyl-CoA + CO2 + CoA  (nucleus)
   Genes: ELOVL5 or ELOVL1 or ELOVL4 or ELOVL3 or ELOVL7 or ELOVL6 or ELOVL2
   Evidence: PMID 10479480
   Rhea 36508; MetaNetX MNXR146266

50. palmitoyl-CoA hydrolase (MAR02500), EC 3.1.2.2
   eicosanoyl-CoA + H2O → CoA + eicosanoate + H+  (mitochondria)
   Genes: ACOT7 or ACOT2
   Evidence: PMID 10092594, 10578051, 16103133, 16940157, 9153233
   Rhea 40150; KEGG R08175; MetaNetX MNXR188754

51. palmitoyl-CoA hydrolase (MAR02502), EC 3.1.2.2
   eicosanoyl-CoA + H2O → CoA + eicosanoate + H+  (peroxisome)
   Genes: ACOT8 or BAAT or ACOT4
   Evidence: PMID 10092594, 10578051, 16103133, 16940157, 9153233
   Rhea 40150; KEGG R08175; MetaNetX MNXR188754

52. palmitoyl-CoA hydrolase (MAR02504), EC 3.1.2.2
   docosanoyl-CoA + H2O → behenic acid + CoA + H+  (mitochondria)
   Genes: ACOT7 or ACOT2
   Evidence: PMID 10092594, 10578051, 16103133, 16940157, 9153233
   Rhea 40783; KEGG R08184; MetaNetX MNXR103463

53. palmitoyl-CoA hydrolase (MAR02506), EC 3.1.2.2
   docosanoyl-CoA + H2O → behenic acid + CoA + H+  (peroxisome)
   Genes: ACOT8 or BAAT or ACOT4
   Evidence: PMID 10092594, 10578051, 16103133, 16940157, 9153233
   Rhea 40783; KEGG R08184; MetaNetX MNXR103463

54. palmitoyl-CoA hydrolase (MAR02507), EC 3.1.2.2
   H2O + tetracosanoyl-CoA → CoA + H+ + lignocerate  (mitochondria)
   Genes: ACOT7 or ACOT2
   Evidence: PMID 10092594, 10578051, 16103133, 16940157, 9153233
   Rhea 40787; KEGG R08185; MetaNetX MNXR188756

55. palmitoyl-CoA hydrolase (MAR02508), EC 3.1.2.2
   H2O + tetracosanoyl-CoA → CoA + H+ + lignocerate  (peroxisome)
   Genes: ACOT8 or BAAT or ACOT4
   Evidence: PMID 10092594, 10578051, 16103133, 16940157, 9153233
   Rhea 40787; KEGG R08185; MetaNetX MNXR188756

56. very-long-chain 3-oxoacyl-CoA synthase (palmitoyl-CoA) (MAR02519), EC 2.3.1.199
   H+ + malonyl-CoA + palmitoyl-CoA → 3-oxooctadecanoyl-CoA + CO2 + CoA  (endoplasmic reticulum)
   Genes: ELOVL5 or ELOVL1 or ELOVL6 or ELOVL2
   Evidence: PMID 10479480
   Rhea 35315; KEGG R07758; MetaNetX MNXR190458

57. very-long-chain 3-oxoacyl-CoA reductase (3-oxooctadecanoyl-CoA) (MAR02521), EC 1.1.1.330
   3-oxooctadecanoyl-CoA + H+ + NADPH ⇌ 3-hydroxyoctadecanoyl-CoA + NADP+  (endoplasmic reticulum)
   Genes: HSD17B12
   Evidence: PMID 10479480
   Rhea 35302; KEGG R07759; MetaNetX MNXR198511

58. very-long-chain (3R)-3-hydroxyacyl-CoA dehydratase (3-hydroxyoctadecanoyl-CoA) (MAR02523), EC 4.2.1.134
   3-hydroxyoctadecanoyl-CoA ⇌ (2E)-octadecenoyl-CoA + H2O  (nucleus)
   Genes: HACD1 or HACD2 or HACD3 or HACD4
   Evidence: PMID 10479480
   Rhea 35350; KEGG R07760; MetaNetX MNXR198513

59. very-long-chain enoyl-CoA reductase ((2E)-octadecenoyl-CoA) (MAR02525), EC 1.3.1.93
   (2E)-octadecenoyl-CoA + H+ + NADPH → NADP+ + stearoyl-CoA  (nucleus)
   Genes: TECR
   Evidence: PMID 10479480
   Rhea 35351; KEGG R07761; MetaNetX MNXR190960

60. very-long-chain 3-oxoacyl-CoA synthase (palmitoleoyl-CoA) (MAR03619), EC 2.3.1.199
   H+ + malonyl-CoA + palmitoleoyl-CoA → CO2 + CoA + 3-oxo-cis-9-octadecenoyl-CoA  (endoplasmic reticulum)
   Genes: ELOVL5 or ELOVL1 or ELOVL6 or ELOVL2
   Evidence: PMID 10970790
   MetaNetX MNXR103846

61. very-long-chain 3-oxoacyl-CoA reductase (3-oxo-cis-9-octadecenoyl-CoA) (MAR03621), EC 1.1.1.330
   H+ + NADPH + 3-oxo-cis-9-octadecenoyl-CoA ⇌ NADP+ + 3(S)-hydroxy-cis-9-octadecenoyl-CoA  (endoplasmic reticulum)
   Genes: HSD17B12
   Evidence: PMID 10970790
   MetaNetX MNXR103847

62. very-long-chain (3R)-3-hydroxyacyl-CoA dehydratase (3(S)-hydroxy-cis-9-octadecenoyl-CoA) (MAR03624), EC 4.2.1.134
   3(S)-hydroxy-cis-9-octadecenoyl-CoA ⇌ H2O + trans,cis-2,9-octadecadienoyl-CoA  (endoplasmic reticulum)
   Genes: HACD1 or HACD2 or HACD3 or HACD4
   Evidence: PMID 10970790, 11567032, 2114179
   MetaNetX MNXR103848

63. very-long-chain enoyl-CoA reductase (trans,cis-2,9-octadecadienoyl-CoA) (MAR03749), EC 1.3.1.93
   H+ + NADPH + trans,cis-2,9-octadecadienoyl-CoA → NADP+ + oleoyl-CoA  (endoplasmic reticulum)
   Genes: TECR
   Evidence: PMID 10970790
   MetaNetX MNXR103849

64. ELOVL fatty acid elongase (malonyl-CoA) (MAR03604), EC 2.3.1.199
   H+ + malonyl-CoA + oleoyl-CoA → 3-oxo-11-cis-eicosenoyl-CoA + CO2 + CoA  (endoplasmic reticulum)
   Genes: ELOVL5 or ELOVL1 or ELOVL6 or ELOVL2
   Evidence: PMID 10970790
   MetaNetX MNXR103830

65. very-long-chain 3-oxoacyl-CoA reductase (3-oxo-11-cis-eicosenoyl-CoA) (MAR03607), EC 1.1.1.330
   3-oxo-11-cis-eicosenoyl-CoA + H+ + NADPH ⇌ 3(S)-hydroxy-11-cis-eicosenoyl-CoA + NADP+  (endoplasmic reticulum)
   Genes: HSD17B12
   Evidence: PMID 10970790
   MetaNetX MNXR103833

66. very-long-chain (3R)-3-hydroxyacyl-CoA dehydratase (3(S)-hydroxy-11-cis-eicosenoyl-CoA) (MAR03608), EC 4.2.1.134
   3(S)-hydroxy-11-cis-eicosenoyl-CoA ⇌ H2O + trans,cis-2,11-eicosadienoyl-CoA  (endoplasmic reticulum)
   Genes: HACD1 or HACD2 or HACD3 or HACD4
   Evidence: PMID 10970790
   MetaNetX MNXR103834

67. very-long-chain enoyl-CoA reductase (trans,cis-2,11-eicosadienoyl-CoA) (MAR03609), EC 1.3.1.93
   H+ + NADPH + trans,cis-2,11-eicosadienoyl-CoA → (11Z)-eicosenoyl-CoA + NADP+  (endoplasmic reticulum)
   Genes: TECR
   Evidence: PMID 10970790
   MetaNetX MNXR103835

68. ELOVL fatty acid elongase ((11Z)-eicosenoyl-CoA) (MAR03605), EC 2.3.1.199
   (11Z)-eicosenoyl-CoA + H+ + malonyl-CoA → 3-oxo-13cis-docosenoyl-CoA + CO2 + CoA  (endoplasmic reticulum)
   Genes: ELOVL5 or ELOVL1 or ELOVL6 or ELOVL2
   Evidence: PMID 10970790
   MetaNetX MNXR103831

69. very-long-chain 3-oxoacyl-CoA reductase (3-oxo-13cis-docosenoyl-CoA) (MAR03610), EC 1.1.1.330
   3-oxo-13cis-docosenoyl-CoA + H+ + NADPH ⇌ 3(S)-hydroxy-13-cis-docosenoyl-CoA + NADP+  (endoplasmic reticulum)
   Genes: HSD17B12
   Evidence: PMID 10970790
   MetaNetX MNXR103836

70. very-long-chain (3R)-3-hydroxyacyl-CoA dehydratase (3(S)-hydroxy-13-cis-docosenoyl-CoA) (MAR03611), EC 4.2.1.134
   3(S)-hydroxy-13-cis-docosenoyl-CoA ⇌ H2O + trans,cis-2,13-docosadienoyl-CoA  (endoplasmic reticulum)
   Genes: HACD1 or HACD2 or HACD3 or HACD4
   Evidence: PMID 10970790
   MetaNetX MNXR103837

71. very-long-chain enoyl-CoA reductase (trans,cis-2,13-docosadienoyl-CoA) (MAR03612), EC 1.3.1.93
   H+ + NADPH + trans,cis-2,13-docosadienoyl-CoA → (13Z)-docosenoyl-CoA + NADP+  (endoplasmic reticulum)
   Genes: TECR
   Evidence: PMID 10970790
   MetaNetX MNXR103838

72. ELOVL fatty acid elongase ((13Z)-docosenoyl-CoA) (MAR03606), EC 2.3.1.199
   (13Z)-docosenoyl-CoA + H+ + malonyl-CoA → 3-oxo-cis-15-tetracosaenoyl-CoA + CO2 + CoA  (endoplasmic reticulum)
   Genes: ELOVL5 or ELOVL1 or ELOVL6 or ELOVL2
   Evidence: PMID 10970790
   MetaNetX MNXR103832

73. very-long-chain 3-oxoacyl-CoA reductase (3-oxo-cis-15-tetracosaenoyl-CoA) (MAR03615), EC 1.1.1.330
   3-oxo-cis-15-tetracosaenoyl-CoA + H+ + NADPH ⇌ 3(S)-hydroxy-cis-15-tetracosaenoyl-CoA + NADP+  (endoplasmic reticulum)
   Genes: HSD17B12
   Evidence: PMID 10970790
   MetaNetX MNXR103840

74. very-long-chain (3R)-3-hydroxyacyl-CoA dehydratase (3(S)-hydroxy-cis-15-tetracosaenoyl-CoA) (MAR03616), EC 4.2.1.134
   3(S)-hydroxy-cis-15-tetracosaenoyl-CoA ⇌ H2O + trans,cis-2,15-tetracosadienoyl-CoA  (endoplasmic reticulum)
   Genes: HACD1 or HACD2 or HACD3 or HACD4
   Evidence: PMID 10970790
   MetaNetX MNXR103841

75. very-long-chain enoyl-CoA reductase (trans,cis-2,15-tetracosadienoyl-CoA) (MAR03617), EC 1.3.1.93
   H+ + NADPH + trans,cis-2,15-tetracosadienoyl-CoA → (15Z)-tetracosenoyl-CoA + NADP+  (endoplasmic reticulum)
   Genes: TECR
   Evidence: PMID 10970790
   MetaNetX MNXR103842

Genes: ACOT7, ACOT2, PPT1, BAAT, ACOT4, ACOT1, PPT2, EGFL8, FASN, MCAT, OLAH, SCD, FADS2, FADS1, ELOVL5, ELOVL4, ELOVL6, ELOVL2, OXSM, THEM5, ACOT8, LOXL2, ELOVL1, ELOVL3, ELOVL7, HSD17B12, HACD1, HACD2, HACD3, HACD4, TECR